mRNA Editing

Organism: Homo sapiens
Source: Reactome R-HSA-75072; GO: mRNA modification (GO:0016556)

Parent pathway: Metabolism of RNA
Contains the pathways:
- mRNA Editing: C to U Conversion
- mRNA Editing: A to I Conversion

After transcription, some RNA molecules are altered to contain bases not encoded in the genome. Most often this involves the editing or modification of one base to another, but in some organisms can involve the insertion or deletion of a base. Such editing events alter the coding properties of mRNA.
RNA editing can be generally defined as the co- or post transcriptional modification of the primary sequence of RNA from that encoded in the genome through nucleotide deletion, insertion, or base modification mechanisms.
There are two pathways of RNA editing: the substitution/conversion pathway and the insertion/deletion pathway. The insertion/deletion editing occurs in protozoans like Trypanosoma, Leishmania; in slime molds like Physarum spp., and in some viral categories like paramyxoviruses, Ebola virus etc. To date, the substitution/conversion pathway has been observed in human along with other mammals, Drosophila, and some plants. The RNA editing processes are known to create diversity in proteins involved in various pathways like lipid transport, metabolism etc. and may act as potential targets for therapeutic intervention (Smith et al., 1997).
The reaction mechanisms of cytidine and adenosine deaminases is represented below. In both these reactions, NH3 is presumed to be released:
Evidence (PubMed): 12139607, 11092837

Members (sub-pathways included) (10): A1CF, ADAR, ADARB1, APOBEC1, APOBEC2, APOBEC3A, APOBEC3B, APOBEC3C, APOBEC3H, APOBEC4